12 reactions in ModelSEED biochemistry, ordered through shared intermediates.

1. CTP + H+ + Phosphocholine <=> PPi + CDPcholine
  CTP:choline-phosphate cytidylyltransferase, rxn01380; EC 2.7.7.15; dG'0 1.0 +/- 0.0 kcal/mol (openTECR)
2. CDPcholine + 1,2-dipalmitoylglycerol <=> CMP + H+ + 1,2-dihexadecanoyl-sn-glycero-3-phosphocholine
  phosphocholine diacylglyceroltransferase, rxn37255; EC 2.7.8.2
3. S-Adenosyl-homocysteine + H+ + Phosphocholine => S-Adenosyl-L-methionine + Phosphodimethylethanolamine
  S-Adenosyl-L-methionine:phosphodimethylethanolamine N-methyltransferase, rxn04682; EC 2.1.1.103
4. H2O + Phosphocholine <=> Phosphate + Choline
  Phosphocholine phosphohydrolase, rxn04684; EC 3.1.3.75; dG'0 -2.2 +/- 0.1 kcal/mol (openTECR)
5. S-Adenosyl-homocysteine + H+ + Choline => S-Adenosyl-L-methionine + N-dimethylethanolamine
  RXN-5763.c, rxn24113; EC 2.1.1.-
6. S-Adenosyl-homocysteine + H+ + N-dimethylethanolamine => S-Adenosyl-L-methionine + N-monomethylethanolamine
  RXN-5762.c, rxn24112; EC 2.1.1.-
7. H2O + Lecithin <=> H+ + Choline + L-PHOSPHATIDATE
  lecithinase D, rxn20542; EC 3.1.4.4
8. L-Serine + H+ => CO2 + Aminoethanol
  RXN-5641.c, rxn24108; EC 4.1.1.-; dG'0 -3.1 +/- 0.9 kcal/mol (Group contribution)
9. ATP + Aminoethanol <=> ADP + H+ + Phosphoethanolamine
  ATP:ethanolamine O-phosphotransferase, rxn01071; EC 2.7.1.82
10. S-Adenosyl-L-methionine + Phosphoethanolamine <=> S-Adenosyl-homocysteine + H+ + N-Methylethanolamine phosphate
  S-Adenosyl-L-methionine:ethanolamine-phosphate N-methyltransferase, rxn01478; EC 2.1.1.103
11. S-Adenosyl-L-methionine + N-Methylethanolamine phosphate <=> S-Adenosyl-homocysteine + H+ + Phosphodimethylethanolamine
  S-Adenosyl-L-methionine:methylethanolamine phosphate N-methyltransferase, rxn04681; EC 2.1.1.103
12. S-Adenosyl-L-methionine + Aminoethanol <=> S-Adenosyl-homocysteine + H+ + N-monomethylethanolamine
  RXN-5761.c, rxn24111; EC 2.1.1.-

Name of this MetaCyc pathway: superpathway of choline biosynthesis
Classes: Amine and Polyamine Biosynthesis; Fatty Acid and Lipid Biosynthesis
Contains: choline biosynthesis I; choline biosynthesis II; choline biosynthesis III; diacylglycerol biosynthesis (PUFA enrichment in oilseed); phosphatidylcholine biosynthesis II